# mmu-miR-151-5p

Organism: Mus musculus
Source: miRTarBase
Content: experimentally tested microRNA to target interactions; genes are those of the organism named

Repressed targets with strong evidence (1):
- Il4ra (interleukin 4 receptor, alpha): qRT-PCR, Western blot; PMID 28106077

Weak evidence from HITS-CLIP, PMID 21258322 (7):
Tbl1xr1, Moap1, Gon7, Cracr2b, Rinl, Rac2, Csrnp3

Weak evidence from HITS-CLIP, PMID 25083871 (1):
- Pdpk1 (3-phosphoinositide dependent protein kinase 1)
